A lipid-related gene of Rattus norvegicus (LIPID MAPS Proteome Database).

GO function: transferase activity, transferring acyl groups other than amino-acyl groups (IEA)
Domains: Diacylglycerol acyltransferase

Name of this entry: Dgat2l6, diacylglycerol O-acyltransferase 2-like 6 (Rattus norvegicus).